(3R)-hydroxy-(19Z,22Z,25Z,28Z)-tetratriacontatetraenoyl-CoA (cpd40724) in ModelSEED biochemistry

formula C55H90N7O18P3S, charge -4; SMILES CCCCC/C=C\C/C=C\C/C=C\C/C=C\CCCCCCCCCCCCCCC[C@@H](O)CC(=O)SCCNC(=O)CCNC(=O)[C@H](O)C(C)(C)COP(=O)([O-])OP(=O)([O-])OC[C@H]1O[C@@H](n2cnc3c(N)ncnc32)[C@H](O)[C@@H]1OP(=O)([O-])[O-]; InChIKey FHKKUUCZVAKCBE-QQFDMKDCSA-J

Synonyms: (3R,19Z,22Z,25Z,28Z)-3-hydroxytetratriacontatetraenoyl-coenzyme A(4-); (R)-3-OH-C34:4(omega-6)-CoA(4-); (R)-3-hydroxy-(19Z,22Z,25Z,28Z)-tetratriacontatetraenoyl-CoA(4-); (R)-3-hydroxy-(19Z,22Z,25Z,28Z)-tetratriacontatetraenoyl-coenzyme A(4-); 3'-phosphonatoadenosine 5'-{3-[(3R)-3-hydroxy-4-({3-[(2-{[(3R,19Z,22Z,25Z,28Z)-3-hydroxytetratriaconta-19,22,25,28-tetraenoyl]sulfanyl}ethyl)amino]-3-oxopropyl}amino)-2,2-dimethyl-4-oxobutyl] diphosphate}; D-3-hydroxy-(19Z,22Z,25Z,28Z)-tetratriacontatetraenoyl-CoA(4-)

ChEBI 76435

Formed in:
- NADPH + H+ + 3-oxo-(19Z,22Z,25Z,28Z)-tetratriacontatetraenoyl-CoA <=> NADP + (3R)-hydroxy-(19Z,22Z,25Z,28Z)-tetratriacontatetraenoyl-CoA (rxn50977)
Consumed in:
- (3R)-hydroxy-(19Z,22Z,25Z,28Z)-tetratriacontatetraenoyl-CoA <=> H2O + (2E,19Z,22Z,25Z,28Z)-tetratriacontapentaenoyl-CoA (rxn50978)